RPL40A (SGD:S000001410)
Organism: Saccharomyces cerevisiae S288C
Type: Gene Ontology causal activity model

Annotated activities:
- RPL40A acts in cytoplasmic translation [PMID 22096102]
- RPL40A acts in protein ubiquitination [PMID 8035826]
- RPL40A acts in ribosomal large subunit assembly [PMID 22995916]
- RPL40A acts in ribosome biogenesis [PMID 2538753]
- RPL40A has protein tag activity [PMID 3038523]
- RPL40A has structural constituent of ribosome [PMID 22096102]
- RPL40A has zinc ion binding [PMID 30358795]
Other statements:
- RPL40A (located in cytoplasm) [PMID 22842922]
- RPL40A (located in nucleus) [PMID 22842922]
- RPL40A (part of cytosolic large ribosomal subunit) [PMID 22096102]